MNXR105180: Vaccenic acid exchange

Reaction: vaccenic acid (MNXM739463) [side 1] = vaccenic acid (MNXM739463) [side 2]
Mass and charge balanced. Transport between compartments.
Compounds:
- vaccenic acid (MNXM739463; chebi:36023), C18H34O2, charge 0, SMILES CCCCCCC=CCCCCCCCCCC(=O)O

The same reaction in each source database:
- BiGG EX_vacc_e (Vaccenic acid exchange): Vaccenic acid [model boundary] = Vaccenic acid [extracellular]
- BiGG VACCt (Fatty acid transport via diffusion): Vaccenic acid [cytosol] = Vaccenic acid [extracellular]
- BiGG VACCtex (Vacenic acid transport via extracellular to periplasm): Vaccenic acid [periplasm] = Vaccenic acid [extracellular]
